Organism: Homo sapiens
Source: PhosphoSitePlus regulatory sites

Modified sites with a known effect (5):
- K11 sumoylation: TPAQCSIkQERISYT | function: protein degradation; molecular association, regulation | process: transcription, induced | other binding: DNA (disrupted) | note: Tel monomer sumoylation induces degradation | PMID 18212042
- K99 sumoylation: KALLLLTkEDFRYRS | domain SAM_PNT | function: intracellular localization | process: transcription, induced; transcription, inhibited | PMID 12626745; 18022807
- S213 phosphorylation: DNMIRRLsPAERAQG | function: molecular association, regulation; activity, inhibited | process: cell differentiation, altered; transcription, inhibited; cell growth, altered | other binding: DNA (disrupted) | PMID 15060146
- S257 phosphorylation: ESHPKPSsPRQESTR | function: molecular association, regulation; intracellular localization; activity, inhibited | process: cell differentiation, altered; transcription, induced; transcription, inhibited; cell growth, altered | other binding: DNA (disrupted) | PMID 15060146; 18022807
- Y314 phosphorylation: SHREDLAyMNHIMVS | function: activity, induced; molecular association, regulation | protein binding: GRB2 (induced) | note: RAS activation | PMID 12149229

Protein: ETV6 (ETS variant transcription factor 6)
Protein type: DNA-binding; Motility/polarity/chemotaxis; Oncoprotein; Transcription factor
UniProt: P41212
